21-Hydroxylase Deficiency (CYP21) (SMP0000576, PW000552)

Organism: Homo sapiens
Category: Metabolite Pathway / Disease

Description:
Congenital adrenal hyperplasia (CAH) refers to any of several autosomal recessive diseases resulting from mutations of genes for enzymes mediating the steps of biosynthesis of cortisol from cholesterol in the adrenal glands, also known as steroidogenesis. 21-hydroxylase deficiency, also known as CYP21 deficiency or CAH1, is an autosomal recessive disorder that accounts for the vast majority of cases of CAH. This deficiency affects cells in the adrenal cortex of the adrenal glands, and due to the deficiency in an enzyme used in many pathways. This prevents the completion of several hormone biosynthesis pathways, including those producing aldosterone and cortisol, and leads to a buildup of their precursors, including 17a-hydroxypregnenolone, which are then processed by the pathways that produce androgen hormones including testosterone. This disorder can vary in severity, depending on the amount of functional enzyme present. The most severe form is known as the salt-wasting form of 21-hydroxylase, and is caused by a complete lack of functional enzyme. This form is called the salt-wasting form, as the lack of aldosterone produced leads to high levels of sodium excreted in the urine, causing infant blood volume to decrease. High potassium levels in blood are also often observed, but if properly diagnosed, saline solution and hydrocortisone can restore normal blood levels and sodium content. In addition, males are typically visually unaffected, but females often possess ambiguous genitalia due to the excess exposure to testosterone during development. The second most severe form is known as the simple virilising form, which does not involve the salt loss of the salt-wasting form, due to a partially functional 21-hydroxylase enzyme. However, the androgen hormones build up similarly, leading to females with some amount of virilisation, or some amount of male characteristics, including ambiguous genitalia. The third and least severe form, known as the non-classical or late onset form, has the highest function in 21-hydroxylase enzymes, and leads to the smallest buildup of androgen hormones. This means that females exhibit little to no virilisation at birth, but as they age can experience male-associated hair growth and baldness, as well as decreased fertility and menstruation irregularities. It can also lead to an early puberty in both males and females, though treatment can help prevent this if it is caught in time.

Steps:
1. Reduced adrenal ferredoxin + Cholesterol + Hydrogen Ion + Oxygen => Water + Oxidized adrenal ferredoxin + 22b-Hydroxycholesterol; enzyme: Cholesterol side-chain cleavage enzyme, mitochondrial (CYP11A1); EC 1.14.15.6; in Mitochondrion
2. Reduced adrenal ferredoxin + Hydrogen Ion + 22b-Hydroxycholesterol + Oxygen => Water + Oxidized adrenal ferredoxin + 20a,22b-Dihydroxycholesterol; enzyme: Cholesterol side-chain cleavage enzyme, mitochondrial (CYP11A1); EC 1.14.15.6; in Mitochondrion
3. 2 Reduced adrenal ferredoxin + 2 Hydrogen Ion + 20a,22b-Dihydroxycholesterol + Oxygen => Pregnenolone + 2 Water + 2 Oxidized adrenal ferredoxin + 4-Methylpentanal; enzyme: Cholesterol side-chain cleavage enzyme, mitochondrial (CYP11A1); EC 1.14.15.6; in Mitochondrion
4. Pregnenolone + NAD => NADH + Progesterone + Hydrogen Ion; enzyme: 3 beta-hydroxysteroid dehydrogenase/Delta 5-->4-isomerase type 1 (HSD3B1); in Endoplasmic Reticulum Membrane
5. Transport: Progesterone [Endoplasmic Reticulum] => Progesterone [Cytoplasm]
6. Reduced adrenal ferredoxin + Progesterone + Oxygen => 11b-Hydroxyprogesterone + Water + Oxidized adrenal ferredoxin; enzyme: Cytochrome P450 11B2, mitochondrial (CYP11B2); in Mitochondrion
7. Hydrogen Ion + NADPH + Progesterone <=> 5a-Pregnane-3,20-dione + NADP; enzyme: 3-oxo-5-beta-steroid 4-dehydrogenase (AKR1D1); EC 1.3.1.3; in Cytoplasm
8. Reduced adrenal ferredoxin + Cholesterol + Hydrogen Ion + Oxygen => Water + Oxidized adrenal ferredoxin + 20α-Hydroxycholesterol; enzyme: Cholesterol side-chain cleavage enzyme, mitochondrial (CYP11A1); EC 1.14.15.6; in Mitochondrion
9. 20α-Hydroxycholesterol + Reduced adrenal ferredoxin + Hydrogen Ion + Oxygen => Water + Oxidized adrenal ferredoxin + 20a,22b-Dihydroxycholesterol; enzyme: Cholesterol side-chain cleavage enzyme, mitochondrial (CYP11A1); EC 1.14.15.6; in Mitochondrion
10. 20α-Hydroxycholesterol + NADPH + Hydrogen Ion + Oxygen => Water + 17a,20a-Dihydroxycholesterol + NADP; enzyme: Steroid 17-alpha-hydroxylase/17,20 lyase (CYP17A1); in Mitochondrion
11. Reduced adrenal ferredoxin + Hydrogen Ion + 17a,20a-Dihydroxycholesterol + Oxygen => Water + Oxidized adrenal ferredoxin + 4-Methylpentanal + 17a-Hydroxypregnenolone; enzyme: Cholesterol side-chain cleavage enzyme, mitochondrial (CYP11A1); EC 1.14.15.6; in Mitochondrion
12. Oxygen + NADPH + 17a-Hydroxypregnenolone + Hydrogen Ion <=> Water + 17α,21-Dihydroxypregnenolone + NADP; enzyme: Steroid 21-hydroxylase (CYP21A2); EC 1.14.99.10; in Endoplasmic Reticulum Membrane
13. NAD + 17α,21-Dihydroxypregnenolone => NADH + Cortexolone + Hydrogen Ion; enzyme: 3 beta-hydroxysteroid dehydrogenase/Delta 5-->4-isomerase type 1 (HSD3B1); in Endoplasmic Reticulum Membrane
14. Cortexolone + Reduced adrenal ferredoxin + Oxygen => Cortisol + Water + Oxidized adrenal ferredoxin; enzyme: Cytochrome P450 11B1, mitochondrial (CYP11B1); EC 1.14.15.4; in Mitochondrion
15. Cortisol + NADP => Cortisone + NADPH + Hydrogen Ion; enzyme: Corticosteroid 11-beta-dehydrogenase isozyme 2 (HSD11B2); EC 1.1.1.-; in Endoplasmic Reticulum Membrane
16. NADH + Cortisol + Hydrogen Ion <=> NAD + 11b,17a,21-Trihydroxypreg-nenolone; enzyme: 3 beta-hydroxysteroid dehydrogenase/Delta 5-->4-isomerase type 2 (HSD3B2); in Endoplasmic Reticulum Membrane
17. Reduced adrenal ferredoxin + 17α,21-Dihydroxypregnenolone + Oxygen => Water + Oxidized adrenal ferredoxin + 11b,17a,21-Trihydroxypreg-nenolone; enzyme: Cytochrome P450 11B1, mitochondrial (CYP11B1); EC 1.14.15.4; in Mitochondrion
18. NAD + 17a-Hydroxypregnenolone => NADH + 17-Hydroxyprogesterone + Hydrogen Ion; enzyme: 3 beta-hydroxysteroid dehydrogenase/Delta 5-->4-isomerase type 1 (HSD3B1); in Endoplasmic Reticulum Membrane
19. Reduced adrenal ferredoxin + 17-Hydroxyprogesterone + Oxygen => Water + Oxidized adrenal ferredoxin + 21-Deoxycortisol; enzyme: Cytochrome P450 11B1, mitochondrial (CYP11B1); EC 1.14.15.4; in Mitochondrion
20. Tetrahydrocorticosterone + NADP <=> 11b,21-Dihydroxy-5b-pregnane-3,20-dione + NADPH; enzyme: Aldo-keto reductase family 1 member C4 (AKR1C4); in Cytoplasm
21. 3a-Hydroxy-5b-pregnane-20-one + NADP <=> Hydrogen Ion + 5a-Pregnane-3,20-dione + NADPH; enzyme: Aldo-keto reductase family 1 member C4 (AKR1C4); in Cytoplasm
22. 11b,21-Dihydroxy-3,20-oxo-5b-pregnan-18-al + NADP => Aldosterone + NADPH; enzyme: 3-oxo-5-beta-steroid 4-dehydrogenase (AKR1D1); EC 1.3.1.3; in Cytoplasm
23. Tetrahydrocortisol + NADP <=> Hydrogen Ion + Dihydrocortisol + NADPH; enzyme: Aldo-keto reductase family 1 member C4 (AKR1C4); in Cytoplasm
24. Dihydrocortisol + NADP <=> Hydrogen Ion + Cortisol + NADPH; enzyme: 3-oxo-5-beta-steroid 4-dehydrogenase (AKR1D1); EC 1.3.1.3; in Cytoplasm
25. 11b,21-Dihydroxy-3,20-oxo-5b-pregnan-18-al + NADPH => 3a,11b,21-Trihydroxy-20-oxo-5b-pregnan-18-al + NADP; enzyme: Aldo-keto reductase family 1 member C4 (AKR1C4); in Cytoplasm
26. Tetrahydrocortisone + NADP <=> Hydrogen Ion + 17a,21-Dihydroxy-5b-pregnane-3,11,20-trione + NADPH; enzyme: Aldo-keto reductase family 1 member C4 (AKR1C4); in Cytoplasm
27. 17a,21-Dihydroxy-5b-pregnane-3,11,20-trione + NADP <=> Hydrogen Ion + Cortisone + NADPH; enzyme: 3-oxo-5-beta-steroid 4-dehydrogenase (AKR1D1); EC 1.3.1.3; in Cytoplasm
28. Tetrahydrocorticosterone + NADP => 3a,21-Dihydroxy-5b-pregnane-11,20-dione + NADPH + Hydrogen Ion; enzyme: Corticosteroid 11-beta-dehydrogenase isozyme 1 (HSD11B1); EC 1.1.1.146; in Endoplasmic Reticulum Membrane
29. 3a,21-Dihydroxy-5b-pregnane-11,20-dione + NADP => 21-Hydroxy-5b-pregnane-3,11,20-trione + Hydrogen Ion + NADPH; enzyme: Aldo-keto reductase family 1 member C4 (AKR1C4); in Cytoplasm
30. 21-Deoxycortisol + Oxygen + Reduced acceptor => Water + Acceptor + Cortisol; enzyme: Steroid 21-hydroxylase (CYP21A2); EC 1.14.99.10; in Endoplasmic Reticulum Membrane
31. Water + 21-Deoxycortisol + Acceptor => Oxygen + Reduced acceptor + 11b-Hydroxyprogesterone; enzyme: Steroid 17-alpha-hydroxylase/17,20 lyase (CYP17A1); in Endoplasmic Reticulum Membrane
32. Oxygen + Reduced acceptor + 11b-Hydroxyprogesterone => Water + Corticosterone + Acceptor; enzyme: Steroid 21-hydroxylase (CYP21A2); EC 1.14.99.10; in Endoplasmic Reticulum Membrane
33. Corticosterone => 11b,21-Dihydroxy-5b-pregnane-3,20-dione; spontaneous; in Cytoplasm
34. Reduced adrenal ferredoxin + Oxygen + Corticosterone => Water + Oxidized adrenal ferredoxin + 18-Hydroxycorticosterone; enzyme: Cytochrome P450 11B1, mitochondrial (CYP11B1); EC 1.14.15.4; in Mitochondrion
35. Reduced adrenal ferredoxin + 18-Hydroxycorticosterone + Oxygen => 2 Water + Oxidized adrenal ferredoxin + Aldosterone; enzyme: Cytochrome P450 11B2, mitochondrial (CYP11B2); in Mitochondrion
36. Corticosterone + NADP => 11-Dehydrocorticosterone + NADPH; enzyme: Corticosteroid 11-beta-dehydrogenase isozyme 2 (HSD11B2); EC 1.1.1.-; in Endoplasmic Reticulum
37. 11-Dehydrocorticosterone => 21-Hydroxy-5b-pregnane-3,11,20-trione; spontaneous; in Cytoplasm
38. Oxygen + Progesterone + Reduced acceptor => Water + 17-Hydroxyprogesterone + Acceptor; enzyme: Steroid 17-alpha-hydroxylase/17,20 lyase (CYP17A1); in Endoplasmic Reticulum Membrane
39. Oxygen + 17-Hydroxyprogesterone + Reduced acceptor => Water + Acceptor + Cortexolone; enzyme: Steroid 21-hydroxylase (CYP21A2); EC 1.14.99.10; in Endoplasmic Reticulum Membrane
40. Oxygen + Progesterone + Reduced acceptor => Water + Acceptor + Deoxycorticosterone; enzyme: Steroid 21-hydroxylase (CYP21A2); EC 1.14.99.10; in Endoplasmic Reticulum Membrane
41. Reduced adrenal ferredoxin + Deoxycorticosterone + Oxygen => Water + Oxidized adrenal ferredoxin + Corticosterone; enzyme: Cytochrome P450 11B1, mitochondrial (CYP11B1); EC 1.14.15.4; in Mitochondrion
42. Oxygen + Pregnenolone + Reduced acceptor => Water + Acceptor + 21-Hydroxypregnenolone; enzyme: Steroid 21-hydroxylase (CYP21A2); EC 1.14.99.10; in Endoplasmic Reticulum Membrane
43. NAD + 21-Hydroxypregnenolone => NADH + Deoxycorticosterone + Hydrogen Ion; enzyme: 3 beta-hydroxysteroid dehydrogenase/Delta 5-->4-isomerase type 1 (HSD3B1); in Endoplasmic Reticulum Membrane
44. Oxygen + Pregnenolone + Reduced acceptor => Water + Acceptor + 17a-Hydroxypregnenolone; enzyme: Steroid 17-alpha-hydroxylase/17,20 lyase (CYP17A1); in Endoplasmic Reticulum Membrane

Linked pathways:
Steroid Biosynthesis (SMP0000023) via Cholesterol

Proteins:
Steroid 21-hydroxylase (CYP21A2, P08686); Cytochrome P450 11B1, mitochondrial (CYP11B1, P15538); Cholesterol side-chain cleavage enzyme, mitochondrial (CYP11A1, P05108); Corticosteroid 11-beta-dehydrogenase isozyme 2 (HSD11B2, P80365); Corticosteroid 11-beta-dehydrogenase isozyme 1 (HSD11B1, P28845); Reduced adrenal ferredoxin; Oxidized adrenal ferredoxin; Steroid 17-alpha-hydroxylase/17,20 lyase (CYP17A1, P05093); 3-oxo-5-beta-steroid 4-dehydrogenase (AKR1D1, P51857); 3 beta-hydroxysteroid dehydrogenase/Delta 5-->4-isomerase type 1 (HSD3B1, P14060); 3 beta-hydroxysteroid dehydrogenase/Delta 5-->4-isomerase type 2 (HSD3B2, P26439); Cytochrome P450 11B2, mitochondrial (CYP11B2, P19099); Aldo-keto reductase family 1 member C4 (AKR1C4, P17516)

Metabolites:
11-Dehydrocorticosterone; 11b,17a,21-Trihydroxypreg-nenolone; 11b,21-Dihydroxy-3,20-oxo-5b-pregnan-18-al; 11b,21-Dihydroxy-5b-pregnane-3,20-dione; 11b-Hydroxyprogesterone; 17-Hydroxyprogesterone; 17a,20a-Dihydroxycholesterol; 17a,21-Dihydroxy-5b-pregnane-3,11,20-trione; 17a-Hydroxypregnenolone; 17α,21-Dihydroxypregnenolone; 18-Hydroxycorticosterone; 20a,22b-Dihydroxycholesterol; 20α-Hydroxycholesterol; 21-Deoxycortisol; 21-Hydroxy-5b-pregnane-3,11,20-trione; 21-Hydroxypregnenolone; 22b-Hydroxycholesterol; 3a,11b,21-Trihydroxy-20-oxo-5b-pregnan-18-al; 3a,21-Dihydroxy-5b-pregnane-11,20-dione; 3a-Hydroxy-5b-pregnane-20-one; 4-Methylpentanal; 5a-Pregnane-3,20-dione; Acceptor; Aldosterone; Cholesterol; Cortexolone; Corticosterone; Cortisol; Cortisone; Deoxycorticosterone; Dihydrocortisol; Hydrogen Ion; NAD; NADH; NADP; NADPH; Oxygen; Pregnenolone; Progesterone; Reduced acceptor; Tetrahydrocorticosterone; Tetrahydrocortisol; Tetrahydrocortisone; Water

References:
PMID 9238271, PMID 15731361, PMID 3061784, PMID 13092959, PMID 23770321, PMID 1654556, PMID 1944596, PMID 29162485, PMID 9226548, PMID 6282849, PMID 8274401, PMID 7650035, PMID 7626489, PMID 20522910, PMID 18407998